Sivakumar2011 - Notch Signaling Pathway (SBML model, repository arakkkkk/testrepo) (part 1 of 2)

Organism: Mammalia
Publication: PMID 21978399
Annotated as: GO:0007219

Sivakumar2011 - Notch Signaling Pathway
Notch is a transmembrane receptor that mediates local cell-cell communication and coordinates a signaling cascade. It plays a key role in modulating cell fate decisions throughout the development of invertebrate and vertebrate species and the misregulation leads to a number of human diseases.
References:
Notch signaling: from the outside in.
Notch signaling in hematopoiesis and early lymphocyte development.
An overview of the Notch signalling pathway.
Notch and cancer: best to avoid the ups and downs.
Notch signaling: control of cell communication and cell fate.
This model is described in the article:
A systems biology approach to model neural stem cell regulation by notch, shh, wnt, and EGF signaling pathways.
Sivakumar KC, Dhanesh SB, Shobana S, James J, Mundayoor S.
Omics: a Journal of Integrative Biology. 2011; 15(10):729-737
Abstract:
The Notch, Sonic Hedgehog (Shh), Wnt, and EGF pathways have long been known to influence cell fate specification in the developing nervous system. Here we attempted to evaluate the contemporary knowledge about neural stem cell differentiation promoted by various drug-based regulations through a systems biology approach. Our model showed the phenomenon of DAPT-mediated antagonism of Enhancer of split [E(spl)] genes and enhancement of Shh target genes by a SAG agonist that were effectively demonstrated computationally and were consistent with experimental studies. However, in the case of model simulation of Wnt and EGF pathways, the model network did not supply any concurrent results with experimental data despite the fact that drugs were added at the appropriate positions. This paves insight into the potential of crosstalks between pathways considered in our study. Therefore, we manually developed a map of signaling crosstalk, which included the species connected by representatives from Notch, Shh, Wnt, and EGF pathways and highlighted the regulation of a single target gene, Hes-1, based on drug-induced simulations. These simulations provided results that matched with experimental studies. Therefore, these signaling crosstalk models complement as a tool toward the discovery of novel regulatory processes involved in neural stem cell maintenance, proliferation, and differentiation during mammalian central nervous system development. To our knowledge, this is the first report of a simple crosstalk map that highlights the differential regulation of neural stem cell differentiation and underscores the flow of positive and negative regulatory signals modulated by drugs.

Compartments: default (size 1); cytosol (size 1); nucleus (size 1); cis (size 1); medial (size 1); trans (size 1); TGN (size 1); Sec (size 1)

Species
- Fringe [default]: symbol s2; protein; initial 5; UniProt Q8NES3 LFNG. Long Name: Fringe Synonym: Lunatic Fringe,Manic Fringe,Radical Fringe Accession: P01107
- Delta [default]: symbol s7; protein; initial 5; UniProt O00548 DLL1. Long Name: Delta Synonym: Delta-like1,Delta-like3,Delta-like4,DeltaC,LAG-2 Accession: P01116
- NI_sub_c_sub_t [cytosol]: symbol s15; protein; initial 5; GO:0043234. Long Name: Notch intracellular tethered fragment Synonym: Synonym not specified Accession: P01119
- N_sub_tm [cytosol]: symbol s19; protein; initial 0; GO:0043234. Long Name: Notch transmembrane domain fragment Synonym: Synonym not specified Accession: P01114
- TACE [cytosol]: symbol s21; protein; initial 0.5; UniProt Q8TE56 ADAMTS17. Long Name: TACE Synonym: A disintegrin and metalloproteinase domain 17,ADAM17,Tumor necrosis factor alpha converting enzyme Accession: P01105
- a7_degraded [default]: symbol s22; degraded; initial 0; CHEBI:36080. Long Name: a7_degraded Synonym: Synonym not specified Accession: U02511
- Neuralized [default]: symbol s23; protein; initial 0.5; UniProt Q9BR09 NEURL2. Long Name: Neuralized Synonym: Neu Accession: P01117
- Numb [cytosol]: symbol s25; protein; initial 0.64; UniProt P49757 NUMB. Long Name: Numb Synonym: Synonym not specified Accession: P01118
- Mastermind [nucleus]: symbol s27; protein; initial 0.5; UniProt Q92585 MAML1. Long Name: Mastermind Synonym: MECT-1,Mastermind-like 1 (MAML1),Mastermind-like2 (MAML2),Mastermind-like3(MAML3),mucoepidermoid carcinoma-translocated 1 Accession: P01106
- Su(H) [nucleus]: symbol s26; protein; initial 5; UniProt P28159 Su(H). Long Name: Suppressor of Hairless [Su(H)] Synonym: C-promoter binding factor 1,CBF1,IKJRB1,Immunoglobulin Kappa J region recombination signal-binding protein 1,LAG-1 Accession: P01101
- CoR [nucleus]: symbol s28; protein; initial 5. Long Name: Co-repressors Synonym: Synonym not specified Accession: P01112
- Complex_br_(Su(H)/CoR) [nucleus]: symbol s32; complex; initial 0; GO:0043234. Long Name: Long Name: Suppressor of Hairless and Co-repressors Synonym: Synonym not specified Accession: U05412 Heterodimer Member Info: Su(H)#PROTEIN#Suppressor of Hairless [Su(H)]#P01101#C-promoter binding factor 1|CBF1|IKJRB1|Immunoglobulin Kappa J region recombination signal-binding protein 1|LAG-1#;CoR#PROTEIN#Co-repressors#P01112##
- CoA [nucleus]: symbol s29; protein; initial 0.5; CHEBI:36080. Long Name: Co-Activators Synonym: Synonym not specified Accession: P01100
- NI_sub_c_sub_s [nucleus]: symbol s24; protein; initial 0; GO:0043234. Long Name: Notch intracellular soluble fragment Synonym: Synonym not specified Accession: P01120
- Complex_br_(Mastermind/Su(H)/_br_CoA/NI_sub_c_sub_s) [nucleus]: symbol s35; complex; initial 0; GO:0043234. Long Name: Long Name: Long name not specified Synonym: Synonym not specified Accession: U05413 Heterodimer Member Info: CoA#PROTEIN#Co-Activators#P01100##;Su(H)#PROTEIN#Suppressor of Hairless [Su(H)]#P01101#C-promoter binding factor 1|CBF1|IKJRB1|Immunoglobulin Kappa J region recombination signal-binding protein 1|LAG-1#;Mastermind#PROTEIN#Mastermind#P01106#MECT-1|Mastermind-like 1 (MAML1)|Mastermind-like2 (MAML2)|Mastermind-like3(MAML3)|mucoepidermoid carcinoma-translocated 1#;NIcs#PROTEIN#Notch intracellular soluble fragment#P01120##
- NI_sub_c_sub_s_ (ubiquitinated) [nucleus]: symbol s37; protein; initial 0; GO:0043234. Long Name: Notch intracellular soluble fragment Synonym: Synonym not specified Accession: P01120
- Sel10 [nucleus]: symbol s38; protein; initial 0.6; UniProt Q9UBV2 SEL1L. Long Name: Sel 10 Synonym: Synonym not specified Accession: P01102
- Ub [nucleus]: symbol s39; simple molecule; initial 0.5. Long Name: Ubiquitin Synonym: Synonym not specified Accession: S01796
- a46_degraded [nucleus]: symbol s40; degraded; initial 0; CHEBI:36080. Long Name: a46_degraded Synonym: Synonym not specified Accession: U02510
- Complex_br_(Delta/N_sub_ext) [default]: symbol s18; complex; initial 0; GO:0043234. Long Name: Long Name: Delta and Notch extracellular fragment Synonym: Synonym not specified Accession: U05409 Heterodimer Member Info: Next#PROTEIN#Serrate and Notch extracellular fragment#P01103##;Delta#PROTEIN#Delta#P01116#Delta-like1|Delta-like3|Delta-like4|DeltaC|LAG-2#
- Notch (unknown) [cytosol]: symbol s41; protein; initial 0; UniProt Q6IAD4. Long Name: Notch Synonym: GLP-1,LIN-12,Notch1,Notch2,Notch3,Notch4 Accession: P01099
- Notch_ [cytosol]: symbol s1; protein; initial 5
- Serrate [default]: symbol s48; protein; initial 5; UniProt Q6SPF9. Long Name: Serrate Synonym: APX-1,F16B12.2,Jagged1,Jagged2 Accession: P01104
- Complex_br_(Serrate/Notch) [cytosol]: symbol s53; complex; initial 0; GO:0043234. Long Name: Long Name: Serrate and Notch (fucosylated) Synonym: Synonym not specified Accession: U05410 Heterodimer Member Info: Notch#PROTEIN#Notch#P01099#GLP-1|LIN-12|Notch1|Notch2|Notch3|Notch4#;Serrate#PROTEIN#Serrate#P01104#APX-1|F16B12.2|Jagged1|Jagged2#
- Complex_br_(Serrate/N_sub_ext) [default]: symbol s60; complex; initial 0; GO:0043234. Long Name: Long Name: Serrate and Notch extracellular fragment Synonym: Synonym not specified Accession: U05414 Heterodimer Member Info: Next#PROTEIN#Serrate and Notch extracellular fragment#P01103##;Serrate#PROTEIN#Serrate#P01104#APX-1|F16B12.2|Jagged1|Jagged2#
- NI_sub_c_sub_s__ [cytosol]: symbol s63; protein; initial 0; GO:0043234. Long Name: Notch intracellular soluble fragment Synonym: Synonym not specified Accession: P01120
- a25_degraded [cytosol]: symbol s64; degraded; initial 0. Long Name: a25_degraded Synonym: Synonym not specified Accession: U02509
- LNXp80 [cytosol]: symbol s65; protein; initial 0.33; UniProt O70263 Lnx1. Long Name: LNXp80 Synonym: Ligand of Numb-protein X 80 kDa Accession: P01111
- Complex_br_(Notch/Delta) [cytosol]: symbol s67; complex; initial 0; GO:0043234. Long Name: Long Name: Delta and Notch (fucosylated) Synonym: Synonym not specified Accession: U05411 Heterodimer Member Info: Notch#PROTEIN#Notch#P01099#GLP-1|LIN-12|Notch1|Notch2|Notch3|Notch4#;Delta#PROTEIN#Delta#P01116#Delta-like1|Delta-like3|Delta-like4|DeltaC|LAG-2#
- E(spl)-Cgenes [nucleus]: symbol s75; gene; initial 0; UniProt Q5S414. Long Name: Enhancer of Split complex genes Synonym: Synonym not specified Accession: G01541
- s76 [default]: protein; initial 5
- s77 [default]: protein; initial 5
- dapt [default]: symbol s81; drug; initial 0
- gamasecretase [default]: symbol s82; complex; initial 0; UniProt Q9NZ42 PSENEN; UniProt Q96BI3 APH1A
- cis_OFUT1 [cis]: symbol s1_cis_OFUT1; initial 1e-06
- cis_Fringe [cis]: symbol s1_cis_Fringe; initial 1e-06
- cis_;Notch_:200/;Notch_:100 [cis]: symbol s1_cis_sO0; initial 1e-06
- cis_Fa;Notch_:200/;Notch_:100 [cis]: symbol s1_cis_sO3; initial 0
- cis_;Notch_:200/Fa;Notch_:100 [cis]: symbol s1_cis_sO1; initial 0
- cis_Fa;Notch_:200/Fa;Notch_:100 [cis]: symbol s1_cis_sO4; initial 0
- cis_;Notch_:200/GNb3Fa;Notch_:100 [cis]: symbol s1_cis_sO2; initial 0
- cis_Fa;Notch_:200/GNb3Fa;Notch_:100 [cis]: symbol s1_cis_sO5; initial 0
- cis_GNb3Fa;Notch_:200/;Notch_:100 [cis]: symbol s1_cis_sO6; initial 0
- cis_GNb3Fa;Notch_:200/Fa;Notch_:100 [cis]: symbol s1_cis_sO7; initial 0
- cis_GNb3Fa;Notch_:200/GNb3Fa;Notch_:100 [cis]: symbol s1_cis_sO8; initial 0
- medial_OFUT1 [medial]: symbol s1_medial_OFUT1; initial 1e-06
- medial_Fringe [medial]: symbol s1_medial_Fringe; initial 1e-06
- medial_;Notch_:200/;Notch_:100 [medial]: symbol s1_medial_sO0; initial 0
- medial_Fa;Notch_:200/;Notch_:100 [medial]: symbol s1_medial_sO3; initial 0
- medial_;Notch_:200/Fa;Notch_:100 [medial]: symbol s1_medial_sO1; initial 0
- medial_Fa;Notch_:200/Fa;Notch_:100 [medial]: symbol s1_medial_sO4; initial 0
- medial_;Notch_:200/GNb3Fa;Notch_:100 [medial]: symbol s1_medial_sO2; initial 0
- medial_Fa;Notch_:200/GNb3Fa;Notch_:100 [medial]: symbol s1_medial_sO5; initial 0
- medial_GNb3Fa;Notch_:200/;Notch_:100 [medial]: symbol s1_medial_sO6; initial 0
- medial_GNb3Fa;Notch_:200/Fa;Notch_:100 [medial]: symbol s1_medial_sO7; initial 0
- medial_GNb3Fa;Notch_:200/GNb3Fa;Notch_:100 [medial]: symbol s1_medial_sO8; initial 0
- trans_OFUT1 [trans]: symbol s1_trans_OFUT1; initial 1e-06
- trans_Fringe [trans]: symbol s1_trans_Fringe; initial 1e-06
- trans_;Notch_:200/;Notch_:100 [trans]: symbol s1_trans_sO0; initial 0
- trans_Fa;Notch_:200/;Notch_:100 [trans]: symbol s1_trans_sO3; initial 0
- trans_;Notch_:200/Fa;Notch_:100 [trans]: symbol s1_trans_sO1; initial 0
- trans_Fa;Notch_:200/Fa;Notch_:100 [trans]: symbol s1_trans_sO4; initial 0
- trans_;Notch_:200/GNb3Fa;Notch_:100 [trans]: symbol s1_trans_sO2; initial 0
- trans_Fa;Notch_:200/GNb3Fa;Notch_:100 [trans]: symbol s1_trans_sO5; initial 0
- trans_GNb3Fa;Notch_:200/;Notch_:100 [trans]: symbol s1_trans_sO6; initial 0
- trans_GNb3Fa;Notch_:200/Fa;Notch_:100 [trans]: symbol s1_trans_sO7; initial 0
- trans_GNb3Fa;Notch_:200/GNb3Fa;Notch_:100 [trans]: symbol s1_trans_sO8; initial 0
- TGN_OFUT1 [TGN]: symbol s1_TGN_OFUT1; initial 1e-06
- TGN_Fringe [TGN]: symbol s1_TGN_Fringe; initial 1e-06
- TGN_;Notch_:200/;Notch_:100 [TGN]: symbol s1_TGN_sO0; initial 0
- TGN_Fa;Notch_:200/;Notch_:100 [TGN]: symbol s1_TGN_sO3; initial 0
- TGN_;Notch_:200/Fa;Notch_:100 [TGN]: symbol s1_TGN_sO1; initial 0
- TGN_Fa;Notch_:200/Fa;Notch_:100 [TGN]: symbol s1_TGN_sO4; initial 0
- TGN_;Notch_:200/GNb3Fa;Notch_:100 [TGN]: symbol s1_TGN_sO2; initial 0
- TGN_Fa;Notch_:200/GNb3Fa;Notch_:100 [TGN]: symbol s1_TGN_sO5; initial 0
- TGN_GNb3Fa;Notch_:200/;Notch_:100 [TGN]: symbol s1_TGN_sO6; initial 0
- TGN_GNb3Fa;Notch_:200/Fa;Notch_:100 [TGN]: symbol s1_TGN_sO7; initial 0
- TGN_GNb3Fa;Notch_:200/GNb3Fa;Notch_:100 [TGN]: symbol s1_TGN_sO8; initial 0
- Sec_OFUT1 [Sec]: symbol s1_Sec_OFUT1; initial 1e-06
- Sec_Fringe [Sec]: symbol s1_Sec_Fringe; initial 1e-06
- Sec_;Notch_:200/;Notch_:100 [Sec]: symbol s1_Sec_sO0; initial 0
- Sec_Fa;Notch_:200/;Notch_:100 [Sec]: symbol s1_Sec_sO3; initial 0
- Sec_;Notch_:200/Fa;Notch_:100 [Sec]: symbol s1_Sec_sO1; initial 0
- Sec_Fa;Notch_:200/Fa;Notch_:100 [Sec]: symbol s1_Sec_sO4; initial 0
- Sec_;Notch_:200/GNb3Fa;Notch_:100 [Sec]: symbol s1_Sec_sO2; initial 0
- Sec_Fa;Notch_:200/GNb3Fa;Notch_:100 [Sec]: symbol s1_Sec_sO5; initial 0
- Sec_GNb3Fa;Notch_:200/;Notch_:100 [Sec]: symbol s1_Sec_sO6; initial 0
- Sec_GNb3Fa;Notch_:200/Fa;Notch_:100 [Sec]: symbol s1_Sec_sO7; initial 0
- Sec_GNb3Fa;Notch_:200/GNb3Fa;Notch_:100 [Sec]: symbol s1_Sec_sO8; initial 0

Reactions
1. r30 (transcriptional inhibition): Complex_br_(Su(H)/CoR) [nucleus] => E(spl)-Cgenes [nucleus]
   rate = kass_r30 * s32
2. r31 (transcriptional activation): Complex_br_(Mastermind/Su(H)/_br_CoA/NI_sub_c_sub_s) [nucleus] (active) => E(spl)-Cgenes [nucleus]
   rate = kass_r31 * s35 - kdiss_r31 * s75
3. r8 (truncation): NI_sub_c_sub_t [cytosol] <=> N_sub_tm [cytosol] + NI_sub_c_sub_s__ [cytosol]
   catalyst: gamasecretase [default]
   rate = s82 * (kcatp_r8 * s15 / kM_r8_s15 - kcatn_r8 * s19 / kM_r8_s19 * s63 / kM_r8_s63) / (s15 / kM_r8_s15 + (1 + s19 / kM_r8_s19) * (1 + s63 / kM_r8_s63))
   reversible simple convenience kinetics
4. r9: Delta [default] <=> a7_degraded [default]
   catalyst: Neuralized [default]
   rate = s23 * (kcatp_r9 / kM_r9_s7 * s7 - kcatn_r9 / kM_r9_s22 * s22) / (1 + s7 / kM_r9_s7 + s22 / kM_r9_s22)
   kinetics of non-modulated unireactant enzymes
5. r10 (transport): NI_sub_c_sub_s__ [cytosol] <=> NI_sub_c_sub_s [nucleus]
   inhibitor: Numb [cytosol]
   rate = kI_r10_s25 / (kI_r10_s25 + s25) * (kass_r10 * s63 - kdiss_r10 * s24)
   mass action rate law for first order forward, first order reverse, reversible reactions, continuous scheme
6. r11 (dissociation): Complex_br_(Su(H)/CoR) [nucleus] <=> Su(H) [nucleus] + CoR [nucleus]
   catalyst: NI_sub_c_sub_s [nucleus]
   rate = s24 * (kcatp_r11 * s32 / kM_r11_s32 - kcatn_r11 * s26 / kM_r11_s26 * s28 / kM_r11_s28) / (s32 / kM_r11_s32 + (1 + s26 / kM_r11_s26) * (1 + s28 / kM_r11_s28))
   reversible simple convenience kinetics
7. r13 (heterodimer association): NI_sub_c_sub_s [nucleus] + Su(H) [nucleus] + Mastermind [nucleus] + CoA [nucleus] <=> Complex_br_(Mastermind/Su(H)/_br_CoA/NI_sub_c_sub_s) [nucleus] (active)
   rate = kass_r13 * s24 * s26 * s27 * s29 - kdiss_r13 * s35
   mass action rate law for , reversible reactions, continuous scheme
8. r16: NI_sub_c_sub_s [nucleus] + Ub [nucleus] <=> NI_sub_c_sub_s_ (ubiquitinated) [nucleus]
   catalyst: Sel10 [nucleus]
   rate = (kcatp_r16 / (ki_r16_s39 * kM_r16_s39) * s38 * s24 * s39 - kcatn_r16 / kM_r16_s39 * s38 * s37) / (1 + s24 / ki_r16_s39 + s39 / ki_r16_s39 + s24 * s39 / (ki_r16_s39 * kM_r16_s39) + s37 / kM_r16_s39)
   reversible rapid-equilibrium random order ternary-complex mechanism with one product
9. r17: NI_sub_c_sub_s_ (ubiquitinated) [nucleus] <=> a46_degraded [nucleus]
   rate = kass_r17 * s37 - kdiss_r17 * s40
   mass action rate law for first order forward, first order reverse, reversible reactions, continuous scheme
10. r21 (heterodimer association): Notch (unknown) [cytosol] + Serrate [default] <=> Complex_br_(Serrate/Notch) [cytosol] (active)
   inhibitor: Fringe [default]
   rate = kI_r21_s2 / (kI_r21_s2 + s2) * (kass_r21 * s41 * s48 - kdiss_r21 * s53)
   mass action rate law for second order forward, first order reverse, reversible reactions, two reactants, continuous scheme
11. r25 (truncation): Complex_br_(Serrate/Notch) [cytosol] (active) <=> Complex_br_(Serrate/N_sub_ext) [default] + NI_sub_c_sub_t [cytosol]
   catalyst: TACE [cytosol]
   rate = s21 * (kcatp_r25 * s53 / kM_r25_s53 - kcatn_r25 * s60 / kM_r25_s60 * s15 / kM_r25_s15) / (s53 / kM_r25_s53 + (1 + s60 / kM_r25_s60) * (1 + s15 / kM_r25_s15))
   reversible simple convenience kinetics
12. r26: Numb [cytosol] <=> a25_degraded [cytosol]
   catalyst: LNXp80 [cytosol]
   rate = s65 * (kcatp_r26 / kM_r26_s25 * s25 - kcatn_r26 / kM_r26_s64 * s64) / (1 + s25 / kM_r26_s25 + s64 / kM_r26_s64)
   kinetics of non-modulated unireactant enzymes
13. r28 (heterodimer association): Delta [default] + Notch (unknown) [cytosol] <=> Complex_br_(Notch/Delta) [cytosol] (active)
   catalyst: Fringe [default]
   rate = (kcatp_r28 / (ki_r28_s41 * kM_r28_s41) * s2 * s7 * s41 - kcatn_r28 / kM_r28_s41 * s2 * s67) / (1 + s7 / ki_r28_s41 + s41 / ki_r28_s41 + s7 * s41 / (ki_r28_s41 * kM_r28_s41) + s67 / kM_r28_s41)
   reversible rapid-equilibrium random order ternary-complex mechanism with one product
14. r29 (truncation): Complex_br_(Notch/Delta) [cytosol] (active) <=> Complex_br_(Delta/N_sub_ext) [default] + NI_sub_c_sub_t [cytosol]
   catalyst: TACE [cytosol]
   rate = s21 * (kcatp_r29 * s67 / kM_r29_s67 - kcatn_r29 * s18 / kM_r29_s18 * s15 / kM_r29_s15) / (s67 / kM_r29_s67 + (1 + s18 / kM_r29_s18) * (1 + s15 / kM_r29_s15))
   reversible simple convenience kinetics
15. re16 (heterodimer association): s76 [default] + s77 [default] <=> gamasecretase [default]
   inhibitor: dapt [default]
   rate = kI_re16_s81 / (kI_re16_s81 + s81) * (kass_re16 * s76 * s77 - kdiss_re16 * s82)
   mass action rate law for second order forward, first order reverse, reversible reactions, two reactants, continuous scheme
16. cis_reOR0_0: cis_;Notch_:200/;Notch_:100 [cis] => cis_Fa;Notch_:200/;Notch_:100 [cis]
   modifier: cis_OFUT1 [cis] (raises the rate)
   rate = OFUT1_kf_OR0_0 * s1_cis_OFUT1 * s1_cis_sO0 / ((1 + s1_cis_sO0 / OFUT1_Km_OR0_0) * OFUT1_Km_OR0_0)
17. cis_reOR0_1: cis_;Notch_:200/Fa;Notch_:100 [cis] => cis_Fa;Notch_:200/Fa;Notch_:100 [cis]
   modifier: cis_OFUT1 [cis] (raises the rate)
   rate = OFUT1_kf_OR0_1 * s1_cis_OFUT1 * s1_cis_sO1 / ((1 + s1_cis_sO0 / OFUT1_Km_OR0_1) * OFUT1_Km_OR0_1)
18. cis_reOR0_2: cis_;Notch_:200/GNb3Fa;Notch_:100 [cis] => cis_Fa;Notch_:200/GNb3Fa;Notch_:100 [cis]
   modifier: cis_OFUT1 [cis] (raises the rate)
   rate = OFUT1_kf_OR0_2 * s1_cis_OFUT1 * s1_cis_sO2 / ((1 + s1_cis_sO0 / OFUT1_Km_OR0_2) * OFUT1_Km_OR0_2)
19. cis_reOR1_0: cis_Fa;Notch_:200/;Notch_:100 [cis] => cis_GNb3Fa;Notch_:200/;Notch_:100 [cis]
   modifier: cis_Fringe [cis] (raises the rate)
   rate = Fringe_kf_OR1_0 * s1_cis_Fringe * s1_cis_sO3 / ((1 + s1_cis_sO3 / Fringe_Km_OR1_0) * Fringe_Km_OR1_0)
20. cis_reOR1_1: cis_Fa;Notch_:200/Fa;Notch_:100 [cis] => cis_GNb3Fa;Notch_:200/Fa;Notch_:100 [cis]
   modifier: cis_Fringe [cis] (raises the rate)
   rate = Fringe_kf_OR1_1 * s1_cis_Fringe * s1_cis_sO4 / ((1 + s1_cis_sO3 / Fringe_Km_OR1_1) * Fringe_Km_OR1_1)
21. cis_reOR1_2: cis_Fa;Notch_:200/GNb3Fa;Notch_:100 [cis] => cis_GNb3Fa;Notch_:200/GNb3Fa;Notch_:100 [cis]
   modifier: cis_Fringe [cis] (raises the rate)
   rate = Fringe_kf_OR1_2 * s1_cis_Fringe * s1_cis_sO5 / ((1 + s1_cis_sO3 / Fringe_Km_OR1_2) * Fringe_Km_OR1_2)
22. cis_reOR2_0: cis_;Notch_:200/;Notch_:100 [cis] => cis_;Notch_:200/Fa;Notch_:100 [cis]
   modifier: cis_OFUT1 [cis] (raises the rate)
   rate = OFUT1_kf_OR2_0 * s1_cis_OFUT1 * s1_cis_sO0 / ((1 + s1_cis_sO0 / OFUT1_Km_OR2_0) * OFUT1_Km_OR2_0)
23. cis_reOR2_1: cis_Fa;Notch_:200/;Notch_:100 [cis] => cis_Fa;Notch_:200/Fa;Notch_:100 [cis]
   modifier: cis_OFUT1 [cis] (raises the rate)
   rate = OFUT1_kf_OR2_1 * s1_cis_OFUT1 * s1_cis_sO3 / ((1 + s1_cis_sO0 / OFUT1_Km_OR2_1) * OFUT1_Km_OR2_1)
24. cis_reOR2_2: cis_GNb3Fa;Notch_:200/;Notch_:100 [cis] => cis_GNb3Fa;Notch_:200/Fa;Notch_:100 [cis]
   modifier: cis_OFUT1 [cis] (raises the rate)
   rate = OFUT1_kf_OR2_2 * s1_cis_OFUT1 * s1_cis_sO6 / ((1 + s1_cis_sO0 / OFUT1_Km_OR2_2) * OFUT1_Km_OR2_2)
25. cis_reOR3_0: cis_;Notch_:200/Fa;Notch_:100 [cis] => cis_;Notch_:200/GNb3Fa;Notch_:100 [cis]
   modifier: cis_Fringe [cis] (raises the rate)
   rate = Fringe_kf_OR3_0 * s1_cis_Fringe * s1_cis_sO1 / ((1 + s1_cis_sO3 / Fringe_Km_OR3_0) * Fringe_Km_OR3_0)
26. cis_reOR3_1: cis_Fa;Notch_:200/Fa;Notch_:100 [cis] => cis_Fa;Notch_:200/GNb3Fa;Notch_:100 [cis]
   modifier: cis_Fringe [cis] (raises the rate)
   rate = Fringe_kf_OR3_1 * s1_cis_Fringe * s1_cis_sO4 / ((1 + s1_cis_sO3 / Fringe_Km_OR3_1) * Fringe_Km_OR3_1)
27. cis_reOR3_2: cis_GNb3Fa;Notch_:200/Fa;Notch_:100 [cis] => cis_GNb3Fa;Notch_:200/GNb3Fa;Notch_:100 [cis]
   modifier: cis_Fringe [cis] (raises the rate)
   rate = Fringe_kf_OR3_2 * s1_cis_Fringe * s1_cis_sO7 / ((1 + s1_cis_sO3 / Fringe_Km_OR3_2) * Fringe_Km_OR3_2)
28. medial_reOR0_0: medial_;Notch_:200/;Notch_:100 [medial] => medial_Fa;Notch_:200/;Notch_:100 [medial]
   modifier: medial_OFUT1 [medial] (raises the rate)
   rate = OFUT1_kf_OR0_0 * s1_medial_OFUT1 * s1_medial_sO0 / ((1 + s1_cis_sO0 / OFUT1_Km_OR0_0 + s1_medial_sO0 / OFUT1_Km_OR0_0) * OFUT1_Km_OR0_0)
29. medial_reOR0_1: medial_;Notch_:200/Fa;Notch_:100 [medial] => medial_Fa;Notch_:200/Fa;Notch_:100 [medial]
   modifier: medial_OFUT1 [medial] (raises the rate)
   rate = OFUT1_kf_OR0_1 * s1_medial_OFUT1 * s1_medial_sO1 / ((1 + s1_cis_sO0 / OFUT1_Km_OR0_1 + s1_medial_sO0 / OFUT1_Km_OR0_1) * OFUT1_Km_OR0_1)
30. medial_reOR0_2: medial_;Notch_:200/GNb3Fa;Notch_:100 [medial] => medial_Fa;Notch_:200/GNb3Fa;Notch_:100 [medial]
   modifier: medial_OFUT1 [medial] (raises the rate)
   rate = OFUT1_kf_OR0_2 * s1_medial_OFUT1 * s1_medial_sO2 / ((1 + s1_cis_sO0 / OFUT1_Km_OR0_2 + s1_medial_sO0 / OFUT1_Km_OR0_2) * OFUT1_Km_OR0_2)
31. medial_reOR1_0: medial_Fa;Notch_:200/;Notch_:100 [medial] => medial_GNb3Fa;Notch_:200/;Notch_:100 [medial]
   modifier: medial_Fringe [medial] (raises the rate)
   rate = Fringe_kf_OR1_0 * s1_medial_Fringe * s1_medial_sO3 / ((1 + s1_cis_sO3 / Fringe_Km_OR1_0 + s1_medial_sO3 / Fringe_Km_OR1_0) * Fringe_Km_OR1_0)
32. medial_reOR1_1: medial_Fa;Notch_:200/Fa;Notch_:100 [medial] => medial_GNb3Fa;Notch_:200/Fa;Notch_:100 [medial]
   modifier: medial_Fringe [medial] (raises the rate)
   rate = Fringe_kf_OR1_1 * s1_medial_Fringe * s1_medial_sO4 / ((1 + s1_cis_sO3 / Fringe_Km_OR1_1 + s1_medial_sO3 / Fringe_Km_OR1_1) * Fringe_Km_OR1_1)
33. medial_reOR1_2: medial_Fa;Notch_:200/GNb3Fa;Notch_:100 [medial] => medial_GNb3Fa;Notch_:200/GNb3Fa;Notch_:100 [medial]
   modifier: medial_Fringe [medial] (raises the rate)
   rate = Fringe_kf_OR1_2 * s1_medial_Fringe * s1_medial_sO5 / ((1 + s1_cis_sO3 / Fringe_Km_OR1_2 + s1_medial_sO3 / Fringe_Km_OR1_2) * Fringe_Km_OR1_2)
34. medial_reOR2_0: medial_;Notch_:200/;Notch_:100 [medial] => medial_;Notch_:200/Fa;Notch_:100 [medial]
   modifier: medial_OFUT1 [medial] (raises the rate)
   rate = OFUT1_kf_OR2_0 * s1_medial_OFUT1 * s1_medial_sO0 / ((1 + s1_cis_sO0 / OFUT1_Km_OR2_0 + s1_medial_sO0 / OFUT1_Km_OR2_0) * OFUT1_Km_OR2_0)
35. medial_reOR2_1: medial_Fa;Notch_:200/;Notch_:100 [medial] => medial_Fa;Notch_:200/Fa;Notch_:100 [medial]
   modifier: medial_OFUT1 [medial] (raises the rate)
   rate = OFUT1_kf_OR2_1 * s1_medial_OFUT1 * s1_medial_sO3 / ((1 + s1_cis_sO0 / OFUT1_Km_OR2_1 + s1_medial_sO0 / OFUT1_Km_OR2_1) * OFUT1_Km_OR2_1)
36. medial_reOR2_2: medial_GNb3Fa;Notch_:200/;Notch_:100 [medial] => medial_GNb3Fa;Notch_:200/Fa;Notch_:100 [medial]
   modifier: medial_OFUT1 [medial] (raises the rate)
   rate = OFUT1_kf_OR2_2 * s1_medial_OFUT1 * s1_medial_sO6 / ((1 + s1_cis_sO0 / OFUT1_Km_OR2_2 + s1_medial_sO0 / OFUT1_Km_OR2_2) * OFUT1_Km_OR2_2)
37. medial_reOR3_0: medial_;Notch_:200/Fa;Notch_:100 [medial] => medial_;Notch_:200/GNb3Fa;Notch_:100 [medial]
   modifier: medial_Fringe [medial] (raises the rate)
   rate = Fringe_kf_OR3_0 * s1_medial_Fringe * s1_medial_sO1 / ((1 + s1_cis_sO3 / Fringe_Km_OR3_0 + s1_medial_sO3 / Fringe_Km_OR3_0) * Fringe_Km_OR3_0)
38. medial_reOR3_1: medial_Fa;Notch_:200/Fa;Notch_:100 [medial] => medial_Fa;Notch_:200/GNb3Fa;Notch_:100 [medial]
   modifier: medial_Fringe [medial] (raises the rate)
   rate = Fringe_kf_OR3_1 * s1_medial_Fringe * s1_medial_sO4 / ((1 + s1_cis_sO3 / Fringe_Km_OR3_1 + s1_medial_sO3 / Fringe_Km_OR3_1) * Fringe_Km_OR3_1)
39. medial_reOR3_2: medial_GNb3Fa;Notch_:200/Fa;Notch_:100 [medial] => medial_GNb3Fa;Notch_:200/GNb3Fa;Notch_:100 [medial]
   modifier: medial_Fringe [medial] (raises the rate)
   rate = Fringe_kf_OR3_2 * s1_medial_Fringe * s1_medial_sO7 / ((1 + s1_cis_sO3 / Fringe_Km_OR3_2 + s1_medial_sO3 / Fringe_Km_OR3_2) * Fringe_Km_OR3_2)
40. trans_reOR0_0: trans_;Notch_:200/;Notch_:100 [trans] => trans_Fa;Notch_:200/;Notch_:100 [trans]
   modifier: trans_OFUT1 [trans] (raises the rate)
   rate = OFUT1_kf_OR0_0 * s1_trans_OFUT1 * s1_trans_sO0 / ((1 + s1_cis_sO0 / OFUT1_Km_OR0_0 + s1_medial_sO0 / OFUT1_Km_OR0_0 + s1_trans_sO0 / OFUT1_Km_OR0_0) * OFUT1_Km_OR0_0)
41. trans_reOR0_1: trans_;Notch_:200/Fa;Notch_:100 [trans] => trans_Fa;Notch_:200/Fa;Notch_:100 [trans]
   modifier: trans_OFUT1 [trans] (raises the rate)
   rate = OFUT1_kf_OR0_1 * s1_trans_OFUT1 * s1_trans_sO1 / ((1 + s1_cis_sO0 / OFUT1_Km_OR0_1 + s1_medial_sO0 / OFUT1_Km_OR0_1 + s1_trans_sO0 / OFUT1_Km_OR0_1) * OFUT1_Km_OR0_1)